agaR
Escherichia coli K-12 MG1655, RegulonDB 14.5

Location: 3277856-3278665, reverse strand
Promoter sequences: the transcription start is the capital letter

Genes in order:
1. agaR (b3131): DNA-binding transcriptional repressor AgaR

Transcription units:
- agaR, from promoter agaRp (sigma70), start -38 from agaR, sequence agcttgcgtcaatgggcaaggtgggcttgcatttgcttaatagaaaggcgttaataggcaAaacgaaatgaaacgaaagtt; repressed by AgaR. Weak evidence.
